# Adult small intestine
Organism: Homo sapiens
Source: UniProt tissue, tissue

Members (6):
1. CDHR5, EMILIN1, FCGRT, MUC3B, RBP2, SLC23A1